Organism: Mus musculus
Source: CORUM
Cell line: brain
Purification: coimmunoprecipitation
Reference: PMID 9624122

Subunits (3):
- Kif5a (kinesin family member 5A): Kinesin heavy chain isoform 5A
- Kif5b (kinesin family member 5B): Kinesin-1 heavy chain
- Klc2 (kinesin light chain 2): Kinesin light chain 2

Complex: KLC2-nKHC-uKHC kinesin complex
The authors demonstrate that neither KLC nor KHC form heterodimers in the native complex in brain and that there is no specificity in the interaction of the kinesin light chains with the kinesin heavy chains. Immunprecipitation done from brain lysate with KLC2 antibodies shows nKHC, uKHC and KLC2, but not KLC1.
Functions: microtubule-based movement; response to stimulus; microtubule cytoskeleton
